A human disease entry

[Genes]
BMPER (BMP binding endothelial regulator)

Name of this disease: Diaphanospondylodysostosis
KEGG disease H01844
Category: Congenital malformation

Diaphanospondylodysostosis (DSD) is a rare, recessively inherited, perinatal lethal skeletal disorder. It is one of a number of spinal dysostoses, which are a heterogeneous group of axial skeletal malformations occurring during blastogenesis with continued evolution after birth. The primary skeletal characteristics of the phenotype include a small chest, abnormal vertebral segmentation, and posterior rib gaps containing incompletely differentiated mesenchymal tissue. The spine is most prominently affected, with diaphanous, that is, translucent vertebrae, due to abnormal vertebral ossification and segmentation. A consistent feature of all described DSD cases are renal findings of dysplasia, nephrogenic rests or nephroblastomatosis, and/or cysts. It has been determined that DSD is due to mutations in the BMPER gene, which encodes the bone morphogenetic protein-binding endothelial cell precursor-derived regulator.

[Classification]
Human diseases in ICD-11 classification > 20 Developmental anomalies > Multiple developmental anomalies or syndromes > LD24  Syndromes with skeletal anomalies as a major feature

[Cross-references]
ICD-11: LD24.5Y
MeSH: C564305
OMIM: 608022

[References]
Gonzales M et al. Diaphanospondylodysostosis (DSD): confirmation of a recessive disorder with abnormal vertebral ossification and nephroblastomatosis. Am J Med Genet A 136A:373-6 (2005) doi:10.1002/ajmg.a.30537
Funari VA et al. BMPER mutation in diaphanospondylodysostosis identified by ancestral autozygosity mapping and targeted high-throughput sequencing. Am J Hum Genet 87:532-7 (2010) doi:10.1016/j.ajhg.2010.08.015
Ben-Neriah Z et al. A deleterious founder mutation in the BMPER gene causes diaphanospondylodysostosis (DSD). Am J Med Genet A 155A:2801-6 (2011) doi:10.1002/ajmg.a.34240
Scottoline B et al. Long-term survival with diaphanospondylodysostosis (DSD): survival to 5 years and further phenotypic characteristics. Am J Med Genet A 158A:1447-51 (2012) doi:10.1002/ajmg.a.35352
